O-phosphoseryl-tRNA(Sec) selenium transferase (gene SEPSECS, UniProt Q9HD40, HMDBP08973, locus 4p15.2); also called LP, Liver-pancreas antigen, SLA, SLA-p35, SLA/LP autoantigen, Sec synthase, Selenocysteine synthase, Selenocysteinyl-tRNA(Sec) synthase, Sep-tRNA:Sec-tRNA synthase, SepSecS, Soluble liver antigen, UGA suppressor tRNA-associated protein, tRNA(Ser/Sec)-associated antigenic protein

Organism: Homo sapiens
Type: enzyme
EC: 2.9.1.2
Location: Cytoplasm
General function: Involved in catalytic activity
Specific function: Converts O-phosphoseryl-tRNA(Sec) to selenocysteinyl-tRNA(Sec) required for selenoprotein biosynthesis.
Domains: SLA_LP_auto_ag (PF05889)

Reactions
O-phospho-L-seryl-tRNA(Sec) + Phosphoroselenoic acid = L-selenocysteinyl-tRNA(Sec) + Phosphate (experimental data)
O-Phosphoseryl-tRNA(Sec) + Phosphoroselenoic acid + Water = L-Selenocysteinyl-tRNA(Sec) + Phosphate (experimental data; R08224)

Pathways
Aminoacyl-tRNA biosynthesis (map00970); Selenocompound metabolism (map00450); selenocysteinyl-tRNA(Sec) biosynthesis

Associated metabolites
Pyridoxal 5'-phosphate; Selenium; Selenocysteine; Phosphoroselenoic acid; Phosphate; Water

Gene Ontology
Biological process: selenocysteinyl-tRNA(Sec) biosynthetic process; selenocysteine incorporation
Cellular component: cytoplasm; nucleus
Molecular function: transferase activity, transferring selenium-containing groups; tRNA binding; pyridoxal phosphate binding

References
PMID 14702039, PMID 15815621, PMID 15489334, PMID 19413330, PMID 17974005, PMID 10801173, PMID 10931155, PMID 11230739, PMID 11826415, PMID 17142313